# N,N'-Diethylthiourea
KEGG compound C19400
Also called: 1,3-Diethyl-2-thiourea

## Properties
* Formula: C5H12N2S
* Exact mass: 132.0721
* Mol weight: 132.23

## Cross-references
* CAS: 105-55-5
* PubChem: 124490072
* ChEBI: 82448
